Target: G3BP2
Organism: Homo sapiens
Identifier: Q9UN86
Protein name: Ras GTPase-activating protein-binding protein 2

Regulation collected from pathway and interaction resources:
- G3BP1 (Ras GTPase-activating protein-binding protein 1) activates G3BP2 [HINT, SIGNOR; PMID 33961781, 34901782, 35271311, 23279204]
- FOXP3 (Forkhead box protein P3) regulates transcription of G3BP2 [HTRIdb; PMID 20554955]
- Binding partners, no direction known: ABL1 [DOMINO, SPIKE; PMID 17474147]; NUFIP2 [HINT, HuRI, IntAct; PMID 19615732, 33961781, 35271311, 32296183]; RELA [CancerCellMap, NetPath; PMID 10969074]; USP10 [BioGRID, ELM, HINT, HuRI, IntAct; PMID 29378906, 11439350, 25658430, 19615732, 33495715, 33961781, 34901782, 35271311, 25416956, 29892012, 31515488]

Intercellular roles and location: intracellular
SIGNOR pathways: COVID-19 Causal Network; Innate Immune Response; SARS-CoV STRESS GRANULES
NetPath pathways: Tumor necrosis factor (TNF) alpha